Detailed neuronal connections in modules of the amygdala network
A model of amygdala function following plastic changes at specific synapses during extinction. Maxwell R. Bennett, et al. Neurobiol Stress. 2019 Feb;10:100159. PMC6535631, F2

Detailed neuronal connections in modules of the amygdala network. Triangles represent excitatory neurons and circles inhibitory neurons. A. The LA module. This consists of principal excitatory neurons (LA) that project out of the module, and which receive inputs from the US pathway, the CS pathway, as well as specialized inhibitory inputs from SOM-containing and PV-containing inhibitory interneurons as shown. The SOM neurons receive specialized inhibitory inputs from both PV- and CCK-VIP- containing inhibitory neurons; the PV neurons receive the CS input as well as inhibitory input from the CCK-VIP containing inhibitory neurons that in turn receive input from the US pathway. The specialized inhibitory neurons in this module amount to 75% of all the inhibitory neurons (the remaining 25% inhibitory neurons are not shown), that receive collateral connections from the principal excitatory neurons and which in turn synapse on these (). B. The BAF module. This consists of principal excitatory neurons (BAF) that project out of the module and which receive inhibition from specialized PV-containing inhibitory neurons. (The specialized inhibitory neurons in this module amount to 20% of all the inhibitory neuronsin the module and these receive collateral connections from the principal excitatory neurons, which in turn synapse on these (the remaining 80% inhibitory neurons are not shown)). Both the BAF and the inhibitory neurons receive inputs from the LA output neurons, as well as from the output of BAE principal excitatory neurons (). The output from this module is mainly to the CEM module. C. The BAE module. This consists of principal excitatory neurons (BAE) that project out of the module and which receive inhibition from specialized CCK-containing inhibitory neurons (the specialized inhibitory neurons in this module amount to 20% of all the inhibitory neurons, which receive collateral connections from the principal excitatory neurons and which in turn synapse on these (the remaining 80% inhibitory neurons are not shown)). Both the BAE and the inhibitory neurons receive inputs from the LA output neurons. The infra-limbic cortex (IL) projects to BAE principal excitatory neurons. The output from this module is to the ITC and BAF modules. Specialized mechanisms upon which the output of this module is dependent are the strengthening of previously weak LA to BAE synapses by LTP following concomitant excitation of the BAE principal neurons by IL at the time of LA input to BAE and the release of endocannabinoids from excited BAE principal neurons to decrease the release of GABA from inhibitory interneurons of the CCK variety. Together these mechanisms can greatly increase the output of the BAE principal neurons in response to a LA input. D. Neurons of two ITC modules are shown. Each of these consists only of intercalated inhibitory (ITC) neurons that are distinguished on the basis of their geographical position as dorsal (ITCd) or ventral (ITCv). The neurons in the ITCd module receive input from LA (see ) whereas those in the ITCv module receive input from both ITCd neurons and the BAE module, with the ITCv neurons then projecting to the CEM module (not shown). Each of these modules could have been represented by a separate figure, but have not to save space E. Neurons of two CEL modules are shown here. Each of these consists only of CEL neurons, CELon and CELoff, that mutually inhibit each others module. The CELon module exclusively receives inputs from the LA, whereas the CELoff module receives inputs from the ITCd module. The output of the CELoff module is to CEM and is of course inhibitory. The CEM module (not shown) contains principal excitatory neurons and inhibitory interneurons with recurrent collaterals as specified in the Methods.
